Pias3 (MGI:MGI:1913126)
Organism: Mus musculus
Type: Gene Ontology causal activity model

Annotated activities:
- Pias3 has SUMO transferase activity [PMID 15767674]
- Pias3 acts causally upstream of or within negative regulation of transcription by RNA polymerase II (input Nfatc1) [PMID 17442941]
- Pias3 acts causally upstream of or within negative regulation of transcription by RNA polymerase II (input Fos) [PMID 17442941]
- Pias3 acts causally upstream of or within negative regulation of DNA-templated transcription [PMID 17442941]
- Pias3 acts causally upstream of or within negative regulation of gene expression (input Nfatc1) [PMID 17442941]
- Pias3 acts causally upstream of or within regulation of tumor necrosis factor-mediated signaling pathway [PMID 17442941]
- Pias3 acts causally upstream of or within negative regulation of transcription by RNA polymerase II (input Mitf) [PMID 17442941]
- Pias3 acts causally upstream of or within protein sumoylation [PMID 15767674]
- Pias3 acts causally upstream of or within negative regulation of osteoclast differentiation (occurs in bone marrow macrophage) [PMID 17442941]
- Pias3 acts causally upstream of or within negative regulation of gene expression (input Oscar) [PMID 17442941]
- Pias3 has protein binding; input Hdac1 [PMID 17442941]
- Pias3 has protein binding; input Ncor1 [PMID 16421255]
- Pias3 has protein binding; input Fos [PMID 17442941]
- Pias3 has protein binding; input Mitf [PMID 17442941]
- Pias3 has protein binding; input Nfatc1 [PMID 17442941]
Other statements:
- Pias3 (located in nucleus) [PMID 14596924]